MNXR140038: cytochrome-c peroxidase

Reaction: 2 H(+) (MNXM1) + 2 a reduced c-type cytochrome (MNXM731959) + H2O2 (MNXM732620) = 2 an oxidized c-type cytochrome (MNXM230) + 2 H2O (WATER)
Mass and charge balanced.
EC numbers: 1.11.1.5 (cytochrome-c peroxidase)

The same reaction in each source database:
- MetaCyc CYTOCHROME-C-PEROXIDASE-RXN: hydrogen peroxide + 2 a reduced c-type cytochrome + 2 H+ => 2 H2O + 2 an oxidized c-type cytochrome
